Curated chemical-gene interactions, Comparative Toxicogenomics Database
Organism: Danio rerio

Effects on cell and tissue processes:
- [4-bromo-2-(4-chlorophenyl)-5-(trifluoromethyl)-1H-pyrrole-3-carbonitrile affects carbohydrate metabolic process] which results in decreased abundance of the compound, in Embryo, Nonmammalian (PMID 33027873)
- [perfluoro-3,6,9-trioxatridecanoic acid results in increased glucose 6-phosphate metabolic process] which results in increased abundance of the compound, in Embryo, Nonmammalian (PMID 32540561)
- [perfluorooctanoic acid results in decreased glucose 6-phosphate metabolic process] which results in decreased abundance of the compound, in Embryo, Nonmammalian (PMID 32540561)

Compound: Glucose-6-Phosphate (MeSH D019298)
